a (3R)-3-hydroxy-9-methyldecanoyl-[acp] (cpd48477) in ModelSEED biochemistry

formula C25H46N3O10PR2S, charge 0; SMILES *[NH2+][C@@H](COP(=O)([O-])OCC(C)(C)[C@@H](O)C(=O)NCCC(=O)NCCSC(=O)C[C@H](O)CCCCCC(C)C)C(*)=O

Synonyms: a (3R)-3-hydroxy-9-methyldecanoyl-[acyl-carrier protein]

MetaCyc 3-Hydroxy-9-Methyldecanoyl-ACPs

Consumed in:
- NADP + a (3R)-3-hydroxy-9-methyldecanoyl-[acp] <=> NADPH + H+ + a 9-methyl-3-oxodecanoyl-[acp] (rxn57679)
- a (3R)-3-hydroxy-9-methyldecanoyl-[acp] <=> H2O + a (2E)-9-methyldec-2-enoyl-[acp] (rxn57961)